ARG1 (arginase, liver)
Signalling relations curated in SPIKE. Organism: Homo sapiens.

- Upstream: STAT6 activates (+) ARG1 by translational regulation [Murray 2007, PMID 17312100]
- Interacts with: FLOT1 [PMID 17113085]